SynGO synapse annotation of Tsc1
GO-CAM causal activity model. Organism: Mus musculus.
Rationale: The protein co-purifies with post-synaptic densities in a purification scheme starting from juvenile mouse hippocampus, and is identified by mass spectrometry. 13/11/2017 Pim - The protein is listed in Sup.Table S12 tab "High-confidence PSD".. Experimental description: "juvenile mouse hippocampus"

Annotated activities:
1. activity of Tsc1 [cell fractionation, mass spectrometry: PMID 25211037]
   occurs in: postsynaptic density (part of hippocampal formation) [PMID 25211037]

Gene products: Tsc1